*Histidine Metabolism in Leishmania major strain Friedlin
Subsystem of OptFlux repository model iAC560, a genome-scale metabolic model of Leishmania major strain Friedlin. It holds 3 reactions and 4 genes.

1. aldehyde dehydrogenase (NAD) (ALDD20m), EC 1.2.1.3
   H2O + Imidazole 4 acetaldehyde + Nicotinamide adenine dinucleotide -> 2 H + Imidazole 4 acetate + Nicotinamide adenine dinucleotide reduced  (mitochondria)
   Genes: LmjF25.1120

2. hnRNP arginine N-methyltransferase (ARMT), EC 2.1.1.98
   S Adenosyl L methionine + L Histidine -> S Adenosyl L homocysteine + H + N pai Methyl L histidine  (cytosol)
   Genes: LmjF03.0600 and LmjF12.1270

3. Histidyl-tRNA synthetase (HISTRS), EC 6.1.1.21
   ATP + L Histidine + tRNA His HOX -> AMP + L Histidyl tRNA His + Diphosphate  (cytosol)
   Genes: LmjF30.0630